Text mining of the figure suggests these Homo sapiens genes: HMGB1, TLR9, TLR4, TLR2, BAX, SQSTM1, PTGS2, GPX4

Caption: The main mechanism of action by which glycyrrhizin exerts neurotherapeutic effects. Glycyrrhizin regulates multiple signaling pathways by inhibiting HMGB1, such as the HMGB1/TLRs/NF-κB pathway, which promotes the expression of cytokines like TNF-α, IL-1β, and IL-6. Glycyrrhizin also modulates the expression of the RAGE/P38MAPK and RAGE/GSK-3β/NRF2 pathways, and by activating the NRF2-related pathways, it inhibits ROS damage, alleviates oxidative stress and inflammation, and enhances cellular protection and repair mechanisms. ↓: Low expression; ↑: High expression; Bax: Bcl-2-associated X protein; BBB: Blood-brain barrier; Bcl-2: B-cell lymphoma 2; CASP3: Caspase-3; ERK1/2: Extracellular signal-regulated kinase 1/2; GPX4: Glutathione peroxidase 4; GSH: Glutathione; GSK-3β: Glycogen synthase kinase 3 beta; GSSG: Oxidized glutathione; HMGB1: High mobility group box 1; IL-1β: Interleukin 1 beta; IL-6: Interleukin 6; LC3: Microtubule-associated protein 1 light chain 3; MAPK: Mitogen-activated protein kinase; MDA: Malondialdehyde; MMP9: Matrix metallopeptidase 9; NF-κB: Nuclear factor kappa-light-chain-enhancer of activated B cells; NRF2: Nuclear factor erythroid 2-related factor 2; P38: P38 mitogen-activated protein kinase; P65: P65 subunit of NF-κB; PAGE: Receptor for advanced glycation end products; PTGS2: Prostaglandin-endoperoxide synthase 2; RAS: Rat sarcoma; ROS: Reactive oxygen species; SOD: Superoxide dismutase; TLRs: Toll-like receptors; TNF-α: Tumor necrosis factor alpha
Paper: Therapeutic potential of glycyrrhizin in nervous system diseases. Junsha An, et al. Chin Med J (Engl). 2025 Oct 27;139(3). PMC12875697, F1
Pathway figure: Main mechanism of action by which glycyrrhizin exerts neurotherapeutic effects
